Mouse Irf6 PMID:19439425
Organism: Mus musculus
Type: Gene Ontology causal activity model
Gene products: Irf6, Jag2

Activities:
1. activity of Irf6 [PMID 19439425]
   is causally upstream of or within epithelial cell differentiation [PMID 19439425]

2. activity of Irf6 [PMID 19439425]
   is causally upstream of or within Notch signaling pathway [PMID 19439425]

3. activity of Irf6 [PMID 19439425]
   is causally upstream of or within roof of mouth development [PMID 19439425]

4. activity of Jag2 [PMID 19439425]
   is causally upstream of or within epithelial cell differentiation [PMID 19439425]